Papss1 (MGI:MGI:1330587)
GO-CAM causal activity model. Organism: Mus musculus.

Annotated activities:
- Papss1 has adenylylsulfate kinase activity [direct assay: PMID 12414806]
- Papss1 acts causally upstream of or within 3'-phosphoadenosine 5'-phosphosulfate biosynthetic process [direct assay: PMID 12414806]
- Papss1 has sulfate adenylyltransferase (ATP) activity [direct assay: PMID 12414806]
Other statements:
- Papss1 (part of sulfate adenylyltransferase complex (ATP)) [curator inference: PMID 12414806]